oxychlordane
Ursus maritimus, Comparative Toxicogenomics Database, MeSH C008743

Interactions in context:
- oxychlordane inhibits the reaction [Rosiglitazone results in increased activity of PPARG protein] (PMID 27602593)
